Sugar sensing and signaling in S
Sugar Sensing and Signaling in Candida albicans and Candida glabrata. Mieke Van Ende, et al. Front Microbiol. 2019;10:99. PMC6363656, F2

Sugar sensing and signaling in S. cerevisiae. The sugar-sensing network in S. cerevisiae. The faded arrows and proteins represent the situation when sugars are absent. All proteins are represented as circles. Activation is represented with green arrows, while red arrows indicate inhibition. When the ScSnf3/ScRgt2 receptors sense glucose, ScYck1 phosphorylates ScStd1 and ScMth1. These are subsequently ubiquitinated by ScGrr1 and broken down by the proteasome. In the absence of glucose, they function together with ScRgt1 to repress transcription of the ScHXT genes. The ScHxt transporters allow glucose to enter the cells after which this monosaccharide is converted to pyruvate during glycolysis. One of the intermediates of this pathway is fructose 1,6 bisphosphate which is found to activate ScCdc25. In this way, ScCdc25 allows the exchange of GDP to GTP on the ScRas proteins. ScRas is now activated and stimulates ScCyr1. Next to activation by ScRas, ScCyr1 needs the stimulus coming from ScGpr1 to be fully activated. ScGpr1 is activated by sensing extracellular glucose which allows the exchange of GDP to GTP on the ScGpa2 proteins. ScGpa2-GTP activates ScCyr1. ATP is converted into cAMP after complete activation of ScCyr1. cAMP binds to the regulatory subunits of PKA (Bcy1) thereby causing them to release the catalytic subunits (ScTpk1, 2, and 3) causing PKA activation. The absence of glucose triggers the phosphorylation of ScSnf1 by ScSak1, ScElm1, and ScTos3. The activated ScSnf1 protein phosphorylates ScMig1, preventing this protein to enter the nucleus. In the presence of glucose, both ScSnf1 and ScMig1 are dephosphorylated by ScReg1, allowing ScMig1 to enter the nucleus and function as a transcriptional repressor of the ScGAL genes and ScMTH1. When galactose is present (in the absence of glucose), it can enter the cells via the ScGal2 permease. Galactose can bind to ScGal3, which sequesters ScGal80 and prevents the latter to bind ScGal4. ScGal4 can thereby actively function in the nucleus as a transcription factor, inducing the expression of the ScGAL genes and of ScMTH1.

Automatic matches of the figure's words to Homo sapiens gene names (unchecked): OCA2, REG1B, KRAS, HRAS, NRAS, RGS2, GPHA2, HAND1, CXCL9, LGALS4, NUDT1
